# ESR2 (estrogen receptor 2) (part 2 of 2)

Organism: Homo sapiens
Source: CollecTRI2
Regulator class: DNA-binding transcription factor
Content: signed links from curated resources and from text mining of abstracts (ExTRI2); counts in brackets are statements of an increase or a decrease

Repressed targets, continued:
- BAX: ExTRI2 (2 up, 2 down); PMID 31383536, 22629415, 25613618, 31695429
- MKI67: ExTRI2; PMID 11162931, 12438700
- GREB1: ExTRI2; PMID 38031019, 20674540
- RELA: ExTRI2 (0 up, 4 down); PMID 31807000, 33859619, 10840033, 30864712, 29071206
- CCNA2: ExTRI2, GEREDB (0 up, 3 down); PMID 14729654, 19434490, 27757837, 23135751
- SREBF1 (sterol regulatory element binding transcription factor 1): ExTRI2; PMID 22564979
- BSG: ExTRI2 (1 up, 1 down); PMID 26208479, 20388736
- ABCB11: ExTRI2; PMID 25675114
- TGFBR2: ExTRI2; PMID 31383536
- CTNNB1: ExTRI2 (6 up, 6 down); PMID 29341930, 32328032, 27107935, 31692529, 27358124, 30308493, 16830793, 32333795 and 1 more
- DAB2IP: ExTRI2; PMID 30459405
- PRKAA1: ExTRI2; PMID 32853745
- CFLAR: ExTRI2 (1 up, 2 down); PMID 25816367
- ABCG2: ExTRI2, NTNU Curated (1 up, 1 down); PMID 24103091, 16352672
- CDK2: ExTRI2 (1 up, 1 down); PMID 14745018, 19602591
- GSTP1: ExTRI2, GEREDB, NTNU Curated (0 up, 6 down); PMID 14676828, 22052999
- IKBKB: ExTRI2 (0 up, 2 down); PMID 26450901
- MAPK14: ExTRI2; PMID 29932238
- IMP3: ExTRI2, NTNU Curated (0 up, 5 down); PMID 22266872
- SOX9: ExTRI2 (0 up, 2 down); PMID 12508230, 25791327, 13678390, 25369636
- SLC2A4: ExTRI2, GEREDB (6 up, 9 down); PMID 19366879, 22016564, 33430527, 16423895, 23167795, 30275758, 30308493, 17825496
- EPAS1: ExTRI2 (1 up, 2 down); PMID 29394091, 34461182
- LGALS1: ExTRI2; PMID 26397183
- BNIP3: ExTRI2 (1 up, 1 down); PMID 25967966, 31182915
- MAOB: ExTRI2 (1 up, 1 down); PMID 16484337
- SCN10A: ExTRI2, SIGNOR (0 up, 4 down); PMID 22169964, 22371119
- LEP: ExTRI2 (1 up, 1 down); PMID 18719660, 11369444
- ACAN: ExTRI2; PMID 34014834
- PROX1: ExTRI2 (0 up, 2 down); PMID 27283988
- AR: ExTRI2 (3 up, 8 down); PMID 12895004, 32413024, 30805773, 14734014, 36321245, 28928821, 14728729, 11751267 and 4 more
- GJA1: ExTRI2 (0 up, 2 down); PMID 10633228, 30169330, 11035987
- MTOR: ExTRI2 (1 up, 2 down); PMID 31182915, 32054506, 34836271, 26776441
- SLC5A5: ExTRI2 (0 up, 2 down); PMID 36006849
- SCN11A: ExTRI2, SIGNOR (1 up, 3 down); PMID 22169964, 22371119
- CYBB: ExTRI2; PMID 31178964
- NFATC4: ExTRI2; PMID 18668201
- MMP7 (matrix metallopeptidase 7): ExTRI2 (1 up, 4 down); PMID 31692529, 19785773, 19000448, 33050027
- STYK1 (STY kinase 1): ExTRI2; PMID 17415682
- EDN1: ExTRI2; PMID 12239089
- SMAD2: ExTRI2; PMID 31383536
- BCL2L1: ExTRI2; PMID 27757837
- SLC6A3: ExTRI2 (1 up, 1 down); PMID 21790809, 22041555, 36650256, 21586296
- SPDEF: ExTRI2; PMID 17913855
- HADHB (hydroxyacyl-CoA dehydrogenase trifunctional multienzyme complex subunit beta): ExTRI2; PMID 23000159
- CCNB1: ExTRI2, NTNU Curated (0 up, 2 down); PMID 21120602, 33849823, 19487281
- STRA8: ExTRI2; PMID 32302290
- PTGS2: ExTRI2 (5 up, 4 down); PMID 19318151, 33676987, 27588681, 33362719, 21832119, 22542504, 30336658, 32333795 and 1 more
- ESR1: ExTRI2, GEREDB, NTNU Curated (8 up, 39 down); PMID 18511514, 19001520, 18339713, 22622808, 22271293, 33710697, 11145618, 12411396 and 34 more
- CASP3: ExTRI2 (3 up, 3 down); PMID 25535479, 24114184, 29441863, 27581038, 30864712, 32236598, 27757837, 28877739
- PTPRO: ExTRI2, GEREDB (1 up, 3 down); PMID 19095770, 30783489
- BMP4: ExTRI2 (0 up, 2 down); PMID 25323043
- GAPDH: ExTRI2; PMID 31565219
- CDH1: ExTRI2 (3 up, 4 down); PMID 29341930, 22593181, 18550773, 15958594, 27226548, 21903333, 22866146, 19787222 and 6 more
- MAP3K11: ExTRI2; PMID 28388540
- HES1: ExTRI2; PMID 31695429
- LOX: ExTRI2 (1 up, 1 down); PMID 36142876, 12239089
- SLC34A1: ExTRI2 (0 up, 3 down); PMID 25608964
- BMI1: ExTRI2; PMID 25818291
- CLDN3: ExTRI2; PMID 36950692
- SIRT5: ExTRI2; PMID 37751293
- SLC2A9: ExTRI2 (0 up, 2 down); PMID 24972010
- PCA3 (prostate cancer associated 3): ExTRI2; PMID 17913855
- RBP1: ExTRI2; PMID 27354813
- USP19: ExTRI2 (0 up, 3 down); PMID 28886438, 21971047
- BRCA2 (BRCA2 DNA repair associated): ExTRI2, TRRUST, GEREDB (0 up, 4 down); PMID 18765668
- GPER1: ExTRI2 (1 up, 3 down); PMID 36328445, 34602561, 28877783, 36293473
- TGFBR1: ExTRI2 (1 up, 4 down); PMID 30381589, 37443102, 31383536
- PRKAB1: ExTRI2 (3 up, 1 down); PMID 32413024, 25616441
- PYGL: ExTRI2; PMID 30396594
- ERG: GEREDB; PMID 19013008
- HIF1A: ExTRI2 (3 up, 7 down); PMID 19303878, 23376369, 31673032, 25967966, 24938129, 21435239
- AGRP: ExTRI2; PMID 16675543
- RUNX2: ExTRI2 (0 up, 2 down); PMID 27664484, 33676987, 29042923, 23580569, 11499861
- NLRP3: ExTRI2 (1 up, 2 down); PMID 33974808, 34464722, 34524457
- ARNT: ExTRI2 (0 up, 3 down); PMID 24938129, 21435239
- CRHR2: ExTRI2 (1 up, 1 down); PMID 28109061, 22315451
- PAOX: ExTRI2 (0 up, 3 down); PMID 35886868
- TMPRSS2: GEREDB; PMID 19013008
- FN1: ExTRI2 (1 up, 1 down); PMID 29490945, 27179695
- NPR2: ExTRI2; PMID 37925610
- EGFR: ExTRI2, GEREDB, NTNU Curated (3 up, 7 down); PMID 17159139, 22266872, 33676987, 17110437, 19347870, 21124760, 33771918, 36054915
- VEGFC: ExTRI2; PMID 24470591
- PDGFB: ExTRI2, GEREDB (0 up, 4 down); PMID 17145865
- CSN2: ExTRI2, GEREDB (0 up, 2 down); PMID 11682624
- HK1: ExTRI2; PMID 31565219
- SCN1A: ExTRI2, SIGNOR (1 up, 3 down); PMID 22169964, 22371119
- CCNE1: ExTRI2, NTNU Curated (1 up, 1 down); PMID 15947116, 35792284
- PTGIS: ExTRI2; PMID 21832119
- SNCA: ExTRI2; PMID 37797687
- COL2A1: ExTRI2 (0 up, 2 down); PMID 25046534, 25791327
- GATA4: ExTRI2; PMID 29932238
- RCAN1: ExTRI2; PMID 21300662
- TH: ExTRI2 (1 up, 2 down); PMID 18680559, 21951066, 15935066, 12588519, 36650256, 19638280
- IGFBP3: ExTRI2; PMID 25967966
- UCP1: ExTRI2 (1 up, 2 down); PMID 36213237, 27197672
- NPPB: ExTRI2; PMID 28863192
- SLC16A3: ExTRI2; PMID 26208479
- MAPT: ExTRI2; PMID 26111662
- SOCS3: ExTRI2; PMID 26982332
- CCL5: ExTRI2; PMID 23557759
- CDH2: ExTRI2 (0 up, 3 down); PMID 29341930, 21903333, 24616912, 22238119
- NPEPPS: ExTRI2; PMID 22207083
- GAS5: ExTRI2; PMID 35381315
- TAC1 (tachykinin precursor 1): ExTRI2 (1 up, 1 down); PMID 36756381, 25029427, 17693550
- MIR200A: ExTRI2; PMID 23436804
- SCNN1B: ExTRI2; PMID 36950692
- BMPR1A: ExTRI2 (0 up, 2 down); PMID 30381589
- UCP2 (uncoupling protein 2): ExTRI2; PMID 23871935
- CASP1: ExTRI2 (0 up, 2 down); PMID 26490364, 23756706, 34464722
- SERPINE1: ExTRI2, TRRUST, DoRothEA_A (1 up, 4 down); PMID 15217907
- SKP2: ExTRI2 (0 up, 2 down); PMID 19602591, 24031087, 14745018
- KISS1R: ExTRI2; PMID 28676533
- CLU: ExTRI2, HTRI; PMID 20034404, 28439009
- ATP2A2: ExTRI2; PMID 26608078
- BIRC5 (baculoviral IAP repeat containing 5): NTNU Curated; PMID 20331626
- IHH: ExTRI2; PMID 23197372, 17109907
- PPARGC1A: ExTRI2 (2 up, 1 down); PMID 16770010, 27197672
- KCND3 (potassium voltage-gated channel subfamily D member 3): ExTRI2 (1 up, 1 down); PMID 15867180, 26205295
- PSCA: ExTRI2; PMID 28439009
- TNF: ExTRI2, CytReg (7 up, 9 down); PMID 16483936, 36170907, 10449442, 35593465, 10611355, 30864712, 25722700, 32711097 and 5 more
- STS: ExTRI2; PMID 34464722, 27197672
- FCGR3A: ExTRI2, GEREDB; PMID 17923257
- STAT5A: ExTRI2; PMID 11682624
- RET: ExTRI2 (0 up, 3 down); PMID 26945007
- INSR: TRRUST, GEREDB; PMID 22099628, 15862945
- FOXO1: ExTRI2 (1 up, 4 down); PMID 26483416, 21487104, 21487105, 32031965, 23685341, 23847086
- JAK2: ExTRI2; PMID 34464722
- CACNA1E: ExTRI2; PMID 28924161
- SELE: ExTRI2 (1 up, 2 down); PMID 11948013, 12239089, 23519120
- PDGFA: ExTRI2, HTRI (1 up, 2 down); PMID 20034404, 26483416, 14612399
- ACTA1: ExTRI2; PMID 36207725
- MIR200B: ExTRI2; PMID 28797712, 33543022
- FOXM1: NTNU Curated (0 up, 4 down); PMID 21763263
- CCND1: ExTRI2, GEREDB, NTNU Curated (9 up, 10 down); PMID 18223478, 15313930, 14729654, 25858474, 24552459, 23060014, 32992652, 16830793 and 14 more
- IL17A: ExTRI2 (1 up, 2 down); PMID 29481981, 20006910, 22488198
- COL1A1 (collagen type I alpha 1 chain): ExTRI2; PMID 10554242
- SUV39H1: ExTRI2; PMID 28577282
- HMGA1: ExTRI2; PMID 24837491
- IGF1R: ExTRI2 (6 up, 4 down); PMID 30271170, 25967966, 25885794, 17913855, 10982795, 24618835, 27393650, 36054915 and 1 more
- HSPG2: ExTRI2; PMID 28266530
- RB1: ExTRI2 (5 up, 2 down); PMID 15084345, 16965620, 11918216, 22970307
- PYCARD: ExTRI2; PMID 26490364
- FASN: ExTRI2; PMID 22564979
- RORC: ExTRI2; PMID 28439009
- MIR30A: ExTRI2; PMID 22231442
- SCNN1G: ExTRI2 (0 up, 2 down); PMID 27522653
- PRKAA2: ExTRI2; PMID 30396594
- PPARG: ExTRI2 (2 up, 8 down); PMID 26408789, 24126791, 18584035, 23645249, 21293475, 24114184, 15068509, 25341395 and 1 more
- MAPK8: ExTRI2 (1 up, 2 down); PMID 33456993, 29932238, 19211725
- CYP11B2: ExTRI2 (1 up, 2 down); PMID 25167221
- PTHLH: ExTRI2; PMID 23197372
- HLA-DQB2: ExTRI2; PMID 21300662
- MFN2: ExTRI2; PMID 23588792, 27634304
- CCNH: ExTRI2; PMID 29228549
- ESRRA: ExTRI2 (2 up, 2 down); PMID 27130032, 28809938, 26271712, 20211987
- GRM3: ExTRI2; PMID 33470499
- STAT3: ExTRI2 (0 up, 3 down); PMID 34464722, 33708130, 36207725, 26982332
- AQP8: ExTRI2; PMID 36950692
- IGF1: ExTRI2 (2 up, 4 down); PMID 27664484, 31966711, 35011656, 24670778, 11380688, 11457856
- NOTCH2: ExTRI2, HTRI (0 up, 2 down); PMID 19376833, 31695429, 20600596
- APOE: ExTRI2; PMID 17077142
- MAPK1: ExTRI2 (1 up, 1 down); PMID 34464722, 26982332
- NFKBIA: ExTRI2, NTNU Curated (1 up, 1 down); PMID 22723832, 30864712
- SMAD3: ExTRI2 (0 up, 2 down); PMID 31383536, 37196860
- TYMS: ExTRI2; PMID 11078914
- TIMP1: ExTRI2; PMID 36207725
- KCNJ4: ExTRI2 (0 up, 2 down); PMID 22099628, 15862945
- SUV39H2: ExTRI2; PMID 28577282
- IL10: ExTRI2 (1 up, 2 down); PMID 18167605, 33246308, 19474803
- GNRH1: ExTRI2 (7 up, 8 down); PMID 16439454, 12535152, 20308571, 12843281, 18701637, 10537130, 22271291, 12890720 and 16 more
- PCNA: ExTRI2 (0 up, 2 down); PMID 29441863, 33849823, 30864712
- MUC1: NTNU Curated; PMID 12798775
- FOXN1: ExTRI2 (0 up, 3 down); PMID 33313244
- NID2: ExTRI2; PMID 22253831
- TNFSF13B: ExTRI2; PMID 24470591
- HTR2A: ExTRI2; PMID 28544903
- P2RX7 (purinergic receptor P2X 7): ExTRI2 (0 up, 5 down); PMID 34464722, 26928197
- ERBB2: ExTRI2, GEREDB (0 up, 4 down); PMID 18288420, 21492444, 28808484, 17992604
- IL1B: ExTRI2 (3 up, 8 down); PMID 26490364, 30864712, 25722700, 18328572, 34464722, 30287187, 25206683, 12239089 and 2 more
- ERBB3: ExTRI2; PMID 21492444
- ADRA1D: ExTRI2; PMID 18804812
- PADI4: ExTRI2 (0 up, 3 down); PMID 23665163
- VIT: ExTRI2; PMID 17478088
- UBE2I: ExTRI2; PMID 28150190
- ATM: ExTRI2; PMID 30992459
- CASP9: ExTRI2; PMID 27757837
- CRHBP: ExTRI2, GOA (1 up, 1 down); PMID 15345745
- DCAF8: ExTRI2; PMID 37913652
- GRB7: ExTRI2; PMID 24470591
- NPY: ExTRI2 (2 up, 4 down); PMID 6552887, 16675543, 32960947, 20548307, 26541912
- SCN8A: ExTRI2; PMID 22371119

Targets with no sign in the literature, given a positive sign by the database's default rules (165):
- CDKN2A: ExTRI2; PMID 32992652
- LMNA: ExTRI2; PMID 15375213
- GCSH: ExTRI2, GEREDB; PMID 14676828
- HEY1 (hes related family bHLH transcription factor with YRPW motif 1): ExTRI2; PMID 23756706
- GRIP1 (glutamate receptor interacting protein 1): HTRI; PMID 20034404
- SERPIND1: HTRI; PMID 20034404
- ADORA1: HTRI; PMID 19376833
- CYP4X1: ExTRI2; PMID 19680825
- GABRA6: ExTRI2; PMID 21321935
- MIR95: ExTRI2; PMID 27393650
- PRG3 (proteoglycan 3, pro eosinophil major basic protein 2): ExTRI2; PMID 27664484
- VMP1: ExTRI2; PMID 24845419
- TNNT2: ExTRI2; PMID 19680825
- SLIT3: ExTRI2; PMID 25051436
- SNAI2: ExTRI2; PMID 33241169
- TNFRSF10C (TNF receptor superfamily member 10c): HTRI; PMID 20034404
- AQP3: HTRI; PMID 20034404
- FYB1: HTRI; PMID 20034404
- TBXA2R: GEREDB; PMID 16199482
- BCL9: HTRI; PMID 19376833
- IRF5: ExTRI2; PMID 32776630
- S100G: ExTRI2; PMID 15456916
- GPX3: HTRI; PMID 20034404
- P3H4 (prolyl 3-hydroxylase family member 4 (inactive)): HTRI; PMID 20034404
- DMBT1: HTRI; PMID 20034404
- CHAT (choline O-acetyltransferase): TRRUST; PMID 10037443
- CYP17A1: ExTRI2; PMID 18281260
- SLC27A1: ExTRI2; PMID 31575907
- INSL3: ExTRI2; PMID 17673513
- LHCGR: ExTRI2; PMID 33676987
- ZNF750: ExTRI2; PMID 33676987
- B3GAT3: HTRI; PMID 20034404
- PARP1: ExTRI2; PMID 32236598
- JAG1: ExTRI2; PMID 35216398
- ALOX15: ExTRI2; PMID 22186873
- TP63: HTRI; PMID 20034404
- NUP153: ExTRI2; PMID 29963256
- CTIF: HTRI; PMID 20034404
- CKB: ExTRI2; PMID 19948032
- KLF5: ExTRI2; PMID 21487105
- NOTCH2NLA (notch 2 N-terminal like A): HTRI; PMID 19376833
- RERG: ExTRI2; PMID 24992181, 19680825, 37457559
- FOLR1 (folate receptor alpha): NTNU Curated; PMID 12782587
- GALNT6: ExTRI2; PMID 33676987
- FDPS: ExTRI2; PMID 31040210
- CD177: ExTRI2; PMID 23907354
- SRY: ExTRI2; PMID 13678390
- PICALM: ExTRI2; PMID 28242260, 25637714
- CYP7B1 (cytochrome P450 family 7 subfamily B member 1): ExTRI2; PMID 6845564
- EN1: ExTRI2; PMID 29133394
- GLUL: ExTRI2; PMID 33897900, 31931041
- MKNK2: ExTRI2, TRRUST, DoRothEA_A; PMID 11013076
- NR5A2: HTRI; PMID 19376833
- RETN: ExTRI2; PMID 18719660
- MACROD1: ExTRI2; PMID 12790785
- ANXA9: ExTRI2; PMID 35872983
- MMP3: ExTRI2; PMID 37292598
- AKAP12 (A-kinase anchoring protein 12): ExTRI2; PMID 23580569
- DHH: ExTRI2; PMID 17109907
- NRIP1: ExTRI2; PMID 23885094
- AGTR1: ExTRI2; PMID 27122368
- TMSB4X: ExTRI2, DoRothEA_A; PMID 19680825
- CXCL12: ExTRI2; PMID 24486245
- DUSP9: ExTRI2; PMID 33676987
- NAMPT: ExTRI2; PMID 23857051
- DLL4: ExTRI2; PMID 35216398
- KLRC3: ExTRI2; PMID 19744542
- CD68: TRRUST, DoRothEA_A; PMID 11517296
- SLC6A4: ExTRI2; PMID 15489003
- TFDP1: HTRI; PMID 20034404
- ENO2 (enolase 2): ExTRI2; PMID 15067372
- ABHD17A: ExTRI2; PMID 19680825
- NR0B1: ExTRI2; PMID 13678390
- FECH: HTRI; PMID 20034404
- MIR145: ExTRI2; PMID 28797712
- MEF2D (myocyte enhancer factor 2D): HTRI; PMID 20034404
- SMR3A: ExTRI2; PMID 28166815
- IL4: ExTRI2; PMID 35359959
- EIF2D (eukaryotic translation initiation factor 2D): HTRI; PMID 20034404
- RARA: DoRothEA_A
- PRODH: HTRI; PMID 20034404
- MYOF: ExTRI2; PMID 19680825
- HOXC6: ExTRI2, NTNU Curated; PMID 21683083
- ZEB2: ExTRI2; PMID 29789714
- MMP14: ExTRI2; PMID 33050027
- SRGN (serglycin): ExTRI2; PMID 27179695
- RBP4: ExTRI2; PMID 23857051
- COL11A1: ExTRI2; PMID 37292598
- SLC18A2: ExTRI2; PMID 21790809, 21586296
- ERBB4 (erb-b2 receptor tyrosine kinase 4): ExTRI2; PMID 36175956
- HOTAIR: ExTRI2; PMID 29789714, 31180291
- WFDC2: HTRI; PMID 20034404
- MIR10B: ExTRI2; PMID 28797712
- VANGL1: HTRI; PMID 19376833
- ENPP2: ExTRI2; PMID 19680825
- BMP10: HTRI; PMID 20034404
- IGF2: ExTRI2; PMID 28362134
- NBPF1: HTRI; PMID 19376833
- NBPF15: HTRI; PMID 19376833
- MMP19: ExTRI2; PMID 26700939
- PRUNE1: HTRI; PMID 19376833
- EREG: ExTRI2; PMID 17962382
- CACNA1I: ExTRI2; PMID 25958630
- COG5: HTRI; PMID 20034404
- FEN1: HTRI; PMID 20034404
- BTF3P11: ExTRI2; PMID 27576059
- OLIG2: ExTRI2; PMID 29133394
- KCNN3: ExTRI2; PMID 24300204
- GLRA2 (glycine receptor alpha 2): ExTRI2; PMID 21321935
- PPP2CB: ExTRI2; PMID 18208556
- BMP6: ExTRI2; PMID 15040833
- RGS16: ExTRI2; PMID 19680825
- IL1RAP: ExTRI2, DoRothEA_A; PMID 19680825
- ELAVL2 (ELAV like RNA binding protein 2): ExTRI2; PMID 34490113
- KLRC1: ExTRI2; PMID 19680825
- COLEC12: ExTRI2, DoRothEA_A; PMID 19680825
- CAPN2: HTRI; PMID 19376833
- EBAG9: DoRothEA_A
- NIPSNAP2: HTRI; PMID 20034404
- IGF2R: ExTRI2; PMID 35871353
- HOXA10: ExTRI2, HTRI; PMID 17311863, 16985261
- ACP3: GEREDB; PMID 11280747
- DNAH9: HTRI; PMID 20034404
- SLC16A4: HTRI; PMID 20034404
- GH1: ExTRI2; PMID 24284820
- SERGEF: ExTRI2; PMID 27981176
- EEA1: ExTRI2; PMID 28242260
- PPP3CA: ExTRI2; PMID 19680825
- TLR3: ExTRI2; PMID 30538945
- NCOA1: ExTRI2; PMID 22088592
- STX5: ExTRI2; PMID 28242260
- RABEP2: ExTRI2; PMID 12782587
- BTG2: NTNU Curated; PMID 21120602
- NBPF4: HTRI; PMID 19376833
- PLXNB3 (plexin B3): HTRI; PMID 20034404
- CAST: ExTRI2; PMID 16524385
- DLL1: ExTRI2; PMID 35216398
- MIR135B: ExTRI2; PMID 23143558
- EZH2: ExTRI2; PMID 29789714
- EVL: ExTRI2; PMID 25637714, 28242260
- GAL (galanin and GMAP prepropeptide): ExTRI2; PMID 10342850
- NINJ1 (ninjurin 1): HTRI; PMID 20034404
- TFAP2C: ExTRI2; PMID 35872983
- ARNT2: ExTRI2; PMID 23580569
- TNC: HTRI; PMID 20034404
- ARID4A: ExTRI2; PMID 16873370
- HSD11B2: ExTRI2; PMID 34656764
- PENK: ExTRI2, HTRI, GEREDB; PMID 20034404, 17936613, 11578528
- PDYN: ExTRI2; PMID 23933204
- SDHA: ExTRI2; PMID 22257560
- HBB: HTRI; PMID 20034404
- OPRL1 (opioid related nociceptin receptor 1): ExTRI2; PMID 12690447
- MAGEB16: ExTRI2; PMID 33676987
- TRIP10: HTRI; PMID 20034404
- MT2A: ExTRI2; PMID 11159835
- S100A8: ExTRI2; PMID 23907354
- LCN2: ExTRI2; PMID 30953748, 31967970
- TDG (thymine DNA glycosylase): HTRI; PMID 20034404
- PBX1: HTRI; PMID 19376833
- PTPRC: TRRUST, DoRothEA_A; PMID 11517296
- FBLN1: ExTRI2; PMID 15528301
- ETS1: ExTRI2; PMID 15208676
- WNT16: ExTRI2; PMID 33676987
- MTA3: ExTRI2; PMID 22866146
- MED7: HTRI; PMID 20034404
